Reaction: L-asparagine (MNXM1107821) + L-cysteine (MNXM738068) + L-methionine (MNXM738804) = Cystyl-Asparaginyl-Methionine (MNXM744675) + 2 H2O (WATER)
Mass and charge balanced.

The same reaction in each source database:
- BiGG: L-Asparagine + L-Cysteine + L-Methionine = 2 H2O H2O + Cystyl-Asparaginyl-Methionine
- VMH: 2 Water + Cystyl-Asparaginyl-Methionine => L-asparagine + L-cysteine + L-methionine

Names: Metabolism (Formation/Degradation) of CysAsnMet

Source identifiers: BiGG CYSASNMETr, VMH CYSASNMETr
MetaNetX MNXR155425
